Reaction: O2'-4a-cyclic-tetrahydrobiopterin (MNXM65212) = L-erythro-7,8-dihydrobiopterin (MNXM723641)
Mass and charge balanced.
Compounds:
- O2'-4a-cyclic-tetrahydrobiopterin (MNXM65212; chebi:168788), C9H13N5O3, charge 0, SMILES C[C@H]1OC23NC(CN=C2N=C(N)NC3=O)[C@H]1O
- L-erythro-7,8-dihydrobiopterin (MNXM723641; chebi:43029), C9H13N5O3, charge 0, SMILES C[C@H](O)[C@H](O)C1=NC2=C(NC1)NC(N)=NC2=O

The same reaction in each source database:
- BiGG: 7,8-Dihydrobiopterin = O2'-4a-cyclic-tetrahydrobiopterin
- VMH: O2-4a-cyclic-tetrahydrobiopterin => quinonoid dihydrobiopterin

Names: RE2660; 4A-Hydroxytetrahydrobiopterin Dehydratase

Source identifiers: BiGG RE2660C, BiGG RE2660N, VMH RE2660C, VMH RE2660N
MetaNetX MNXR143339
